# rupitasertib
Type: synthetic organic

Targets:
1. AKT serine/threonine kinase 1 [AKT1] (inhibitor, inhibition; pIC50 9.0; human; PMID 27186432)
2. AKT serine/threonine kinase 3 [AKT3] (inhibitor, inhibition; pIC50 9.0; human; PMID 27186432)
3. ribosomal protein S6 kinase B1 [RPS6KB1] (inhibitor, inhibition; pIC50 9.0; human; PMID 27186432)